Organellar distribution of translation components

Organism: Plasmodium falciparum 3D7
Source: Malaria Parasite Metabolic Pathways (MPMP)

Category: Physiology > Common for mitochondrion and apicoplast

Proteins in the map:
- EF-G: PF3D7_0602400 (elongation factor G); PF3D7_1233000 (elongation factor G)
- EF-Ts: PF3D7_0305000 (elongation factor Ts)
- EF-Tu: PF3D7_1330600 (elongation factor Tu, putative)
- IF1: PF3D7_1469000 (translation initiation factor IF-1)
- IF2: PF3D7_1312400 (translation initiation factor IF-2, putative)
- IF3: PF3D7_0825200 (translation initiation factor IF-3); PF3D7_1034600 (translation initiation factor IF-3, putative)
- peptide chain release factor 1 (EC 3.1.1.29): PF3D7_1428600
- Release factor (EC 3.1.1.29): PF3D7_0932400 (peptide chain release factor 1)
- RRF: PF3D7_0208600 (ribosome-recycling factor); PF3D7_0420400 (ribosome-recycling factor)
